ubiquinol-7 biosynthesis (prokaryotic) (MetaCyc pathway)

9 reactions in ModelSEED biochemistry, ordered through shared intermediates.

1. 4-Hydroxybenzoate + all-trans-Heptaprenyl diphosphate => PPi + 3-heptaprenyl-4-hydroxybenzoate
  RXN-9222.c, rxn21733; EC 2.5.1.39
2. H+ + 3-heptaprenyl-4-hydroxybenzoate => CO2 + 2-heptaprenylphenol
  RXN-9223.c, rxn25457; EC 4.1.1.-
3. NADPH + O2 + H+ + 2-heptaprenylphenol => H2O + NADP + 2-heptaprenyl-6-hydroxyphenol
  RXN-9224.c, rxn25458; EC 1.14.13.-
4. S-Adenosyl-L-methionine + 2-heptaprenyl-6-hydroxyphenol <=> S-Adenosyl-homocysteine + H+ + 2-methoxy-6-(all-trans-heptaprenyl)phenol
  RXN-9225.c, rxn22481; EC 2.1.1.222
5. NADPH + O2 + H+ + 2-methoxy-6-(all-trans-heptaprenyl)phenol => H2O + NADP + 2-methoxy-6-all trans-heptaprenyl-2-methoxy-1,4-benzoquinol
  RXN-9226.c, rxn25459; EC 1.14.13.-
6. S-Adenosyl-L-methionine + 2-methoxy-6-all trans-heptaprenyl-2-methoxy-1,4-benzoquinol <=> S-Adenosyl-homocysteine + H+ + 6-methoxy-3-methyl-2-all-trans-heptaprenyl-1,4-benzoquinol
  2-heptaprenyl-6-methoxy-1,4-benzoquinone methyltransferase, rxn22109; EC 2.1.1.201
7. NADPH + O2 + H+ + 6-methoxy-3-methyl-2-all-trans-heptaprenyl-1,4-benzoquinol => H2O + NADP + 2-heptaprenyl-3-methyl-5-hydroxy-6-methoxy-1,4-benzoquinol
  RXN-9228.c, rxn25460; EC 1.14.13.-
8. S-Adenosyl-L-methionine + 2-heptaprenyl-3-methyl-5-hydroxy-6-methoxy-1,4-benzoquinol <=> S-Adenosyl-homocysteine + H+ + ubiquinol(7)
  3-demethylubiquinone-7 3-O-methyltransferase, rxn22119; EC 2.1.1.64
9. O2 + 6-methoxy-3-methyl-2-all-trans-heptaprenyl-1,4-benzoquinol + Donor-H2 <=> H2O + Acceptor + 2-heptaprenyl-3-methyl-5-hydroxy-6-methoxy-1,4-benzoquinol
  unnamed reaction, rxn43744

Classes: Ubiquinol Biosynthesis; Quinol and Quinone Biosynthesis; Cofactor, Prosthetic Group, Electron Carrier, and Vitamin Biosynthesis